3 reactions in ModelSEED biochemistry, ordered through shared intermediates.

1. rxn00182 | L-glutamate:NAD+ oxidoreductase (deaminating) | H2O + NAD + L-Glutamate <=> NADH + NH3 + 2-Oxoglutarate + H+ | EC 1.4.1.2, 1.4.1.3, 1.4.1.4; dG'0 8.2 +/- 1.5 kcal/mol (openTECR)
2. rxn16626 | 2-oxoglutarate:oxygen oxidoreductase (decarboxylating, ethylene-forming) | O2 + 2-Oxoglutarate + 2 H+ => H2O + 3 CO2 + Ethylene | EC 1.13.12.19
3. rxn16627 | L-arginine,2-oxoglutarate:oxygen oxidoreductase (succinate-forming) | O2 + 2-Oxoglutarate + L-Arginine => H2O + CO2 + Succinate + H+ + 1-Pyrroline-5-carboxylate + Guanidine | EC 1.14.11.34, 1.14.20.7

The MetaCyc pathway above is ethylene biosynthesis IV (engineered).
Classes: Generation of Precursor Metabolite and Energy
Contains: L-glutamate degradation I